Putative metabolic pathway from pyruvate and glyceraldehyde-3-phosphate to secent synthesis, and its related enzymes, in P
Comparison of transcripts in Phalaenopsis bellina and Phalaenopsis equestris (Orchidaceae) flowers to deduce monoterpene biosynthesis pathway. Yu-Yun Hsiao, et al. BMC Plant Biol. 2006;6:14-14. PMC1540424, F4

Putative metabolic pathway from pyruvate and glyceraldehyde-3-phosphate to secent synthesis, and its related enzymes, in P. bellina. DXPS: deoxyxylulose-5-phosphate synthase; DXPR: deoxyxylulose-5-phosphate reductoisomerase; DMEC: 4-diphosphocytidyl-2-C-methyl-D-erythritol 2- phosphate cyclase; EPI: epimerase; GDPS: geranyl diphosphate synthase; NADPHDH: NADPH dehydrogenase.
